# DDR2
Type: protein
Organism: Homo sapiens
Identifier: Q16832
Protein name: Discoidin domain-containing receptor 2

Curated causal relations that act on it:
- COL1A1 (Collagen alpha-1(I) chain) up-regulates the activity of DDR2 by binding.
  Evidence (PMID 17318226; Homo sapiens, HT-1080 cell): The Discoidin Domain Receptors (DDRs) constitute a unique set of receptor tyrosine kinases that signal in response to collagen. Consistent with this view128, we showed that ectopic expression of DDR1b or DDR2 in HT1080 cells elicited a potent growth inhibitory effect only when the cells were cultured on 2D or 3D COL1 matrices, in agreement with previous studies in melanoma48, breast cancer76,78, and lung cancer cells74,75.
- COL21A1 (Collagen alpha-1(XXI) chain) up-regulates the activity of DDR2 by binding.
  Evidence (PMID 17318226; Homo sapiens, HT-1080 cell): The Discoidin Domain Receptors (DDRs) constitute a unique set of receptor tyrosine kinases that signal in response to collagen. Consistent with this view128, we showed that ectopic expression of DDR1b or DDR2 in HT1080 cells elicited a potent growth inhibitory effect only when the cells were cultured on 2D or 3D COL1 matrices, in agreement with previous studies in melanoma48, breast cancer76,78, and lung cancer cells74,75.
- SRC (Proto-oncogene tyrosine-protein kinase Src) up-regulates DDR2 by phosphorylation at Tyr740 (RNLYSGDyYRIQGRA), Tyr736 (FGMSRNLySGDYYRI), Tyr741 (NLYSGDYyRIQGRAV).
  Evidence (PMID 16186108; Homo sapiens): Here, using baculoviral co-expression of the ddr2 cytosolic domain and src, we show that src targets three tyrosine residues (tyr-736, tyr-740, and tyr-741) in the activation loop of ddr2 for phosphorylation. This phosphorylation by src stimulates ddr2 cis-autophosphorylation of additional tyrosine residues.
- regorafenib (chemical) down-regulates the activity of DDR2 by chemical inhibition.
  Evidence (PMID 24756792; Homo sapiens): In biochemical in vitro or cell-based assays, Regorafenib or its major human active metabolites M-2 and M-5 inhibited the activity of RET,VEGFR 1-3, KIT, PDGFR-alpha, PDGFR-beta, FGFR1, FGFR2, TIE2, DDR2, TrkA, Eph2A, RAF-1, BRAF, BRAFV600E, SAPK2, PTK5, and Abl at concentrations that can be achieved clinically.